Relations of Homo sapiens TOPBP1 in Comparative Toxicogenomics Database, through Pathway Commons
Pathway Commons computed the links between genes from records about chemicals. Many just mean that two genes share a chemical or a treatment in the cited papers.

TOPBP1 has its expression controlled by CYP3A4 [PMID 33884520]; TP53 [PMID 36634904].
TOPBP1 is affected by (-)-demecolcine [PMID 23649840]; CD437 [PMID 12958071]; Enterolactone [PMID 19167446]; FR900359 [PMID 37730182]; N(alpha)-methyl-L-tryptophan [PMID 31054353]; Nicotine [PMID 16949557]; Resveratrol [PMID 15767336, 19167446]; Vincristine [PMID 23649840]; aristolochic acid A [PMID 33212167]; benzo[a]pyrene [PMID 20064835, 27901495]; benzo[a]pyrene diol epoxide I [PMID 19150397, 20382639]; bisphenol A [PMID 26982218, 29275510, 33376534]; cadmium atom [PMID 21297354]; caffeine [PMID 35688186]; calcitriol [PMID 21592394]; carbamazepine [PMID 25979313]; cisplatin [PMID 30871063]; copper(II) sulfate [PMID 19549813]; coumestrol [PMID 19167446]; cyclosporin A [PMID 20106945, 25562108]; doxorubicin [PMID 27181935, 36634904]; hydralazine [PMID 17183730]; ochratoxin A [PMID 29098329]; oxybenzone [PMID 36581016]; paracetamol [PMID 21420995, 22230336, 29067470].
TOPBP1 is affected by piroxicam [PMID 21858171]; testosterone [PMID 21592394]; trichostatin A [PMID 28542535]; troglitazone [PMID 19140230]; valproic acid [PMID 17183730].